Organism: Mus musculus
Source: MitoCarta3.0 (Rath et al. 2021, PMID:33174596)

Members (18):
- Bcl2l13 (BCL2 like 13): (outer membrane)
- Fkbp8 (FK506 binding protein 8): (outer membrane)
- Fundc1 (FUN14 domain containing 1): (outer membrane)
- Marchf5 (membrane associated ring-CH-type finger 5): (outer membrane)
- Nbr1: (intermembrane space)
- Nipsnap1 (nipsnap homolog 1): (matrix)
- Nipsnap2 (nipsnap homolog 2): (matrix)
- Park7 (Parkinson disease (autosomal recessive, early onset) 7): (outer membrane)
- Parl (presenilin associated, rhomboid-like): (inner membrane)
- Pgam5 (phosphoglycerate mutase family member 5): (outer membrane)
- Pink1 (PTEN induced putative kinase 1): (outer membrane)
- Prkn (parkin RBR E3 ubiquitin protein ligase): (outer membrane)
- Rab24 (RAB24, member RAS oncogene family): (outer membrane)
- Snap29 (synaptosomal-associated protein 29): (intermembrane space)
- Stx17 (syntaxin 17): (outer membrane)
- Tomm7 (translocase of outer mitochondrial membrane 7): (outer membrane)
- Usp30 (ubiquitin specific peptidase 30): (outer membrane)
- Vps13d (vacuolar protein sorting 13D): (outer membrane)

Mitochondrial pathway: Autophagy
Parent terms: is a Mitochondrial dynamics and surveillance
